Compound: 3beta-Hydroxy-4,4-dimethylsteroid
KEGG compound C22103

Properties:
- Formula: C21H36O
- Exact mass: 304.2766
- Mol weight: 304.5099

Reactions:
- 3beta-Hydroxy-4,4-dimethylsteroid + NADH + H+ + Oxygen <=> 3beta-Hydroxy-4beta-hydroxymethyl-4alpha-methylsteroid + NAD+ + H2O (R12357, EC 1.14.13.246)
- 3beta-Hydroxy-4,4-dimethylsteroid + 3 NADH + 3 H+ + 3 Oxygen <=> 3beta-Hydroxy-4alpha-methylsteroid-4beta-carboxylate + 3 NAD+ + 4 H2O (R12360, EC 1.14.13.246)

Comment:
- Generic compound in reaction hierarchy

Cross-references:
- PubChem: 405226298
